NFKBIL1: innate immunity interactions
Curated in InnateDB. Organism: Homo sapiens.

CACTIN interacts with NFKBIL1 (physical association). anti tag coimmunoprecipitation, epithelial cell, embryonic kidney cell line, PMID 20829348
GEMIN4 interacts with NFKBIL1 (physical association). anti tag coimmunoprecipitation, epithelial cell, embryonic kidney cell line, PMID 17353931; affinity chromatography technology, epithelial cell, embryonic kidney cell line, PMID 17353931
KRT77 interacts with NFKBIL1 (physical association). affinity chromatography technology, epithelial cell, embryonic kidney cell line, PMID 17353931
KRT77 interacts with NFKBIL1 (physical association). anti tag coimmunoprecipitation, epithelial cell, embryonic kidney cell line, PMID 17353931; affinity chromatography technology, PMID 17353931
LUC7L interacts with NFKBIL1 (physical association). anti tag coimmunoprecipitation, embryonic kidney cell line, PMID 17353931; affinity chromatography technology, epithelial cell, embryonic kidney cell line, PMID 17353931
MRPS18B interacts with NFKBIL1 (physical association). anti tag coimmunoprecipitation, embryonic kidney cell line, PMID 17353931; affinity chromatography technology, epithelial cell, embryonic kidney cell line, PMID 17353931
MRPS22 interacts with NFKBIL1 (physical association). anti tag coimmunoprecipitation, embryonic kidney cell line, PMID 17353931; affinity chromatography technology, epithelial cell, embryonic kidney cell line, PMID 17353931
MRPS34 interacts with NFKBIL1 (physical association). affinity chromatography technology, epithelial cell, embryonic kidney cell line, PMID 17353931
MRPS34 interacts with NFKBIL1 (physical association). anti tag coimmunoprecipitation, embryonic kidney cell line, PMID 17353931; affinity chromatography technology, PMID 17353931
NFKBIL1 interacts with CTPS1 (physical association). anti bait coimmunoprecipitation, embryonic kidney cell line, PMID 17855452
NFKBIL1 interacts with CXorf56 (physical association). anti tag coimmunoprecipitation, embryonic kidney cell line, PMID 17353931; affinity chromatography technology, epithelial cell, embryonic kidney cell line, PMID 17353931
NFKBIL1 interacts with DHX9 (physical association). anti bait coimmunoprecipitation, epithelial cell, embryonic kidney cell line, PMID 17855452
NFKBIL1 interacts with EEF1A1 (physical association). anti bait coimmunoprecipitation, epithelial cell, embryonic kidney cell line, PMID 17855452
NFKBIL1 interacts with MRPL44 (physical association). anti tag coimmunoprecipitation, embryonic kidney cell line, PMID 17353931; affinity chromatography technology, epithelial cell, embryonic kidney cell line, PMID 17353931
NFKBIL1 physically interacts with CTPS1 (physical interaction). anti tag coimmunoprecipitation, epithelial cell, cervical cancer cell line, PMID 17855452
NFKBIL1 physically interacts with DHX9 (physical interaction). unspecified method, epithelial cell, cervical cancer cell line, PMID 17855452
NFKBIL1 physically interacts with EEF1A1 (physical interaction). anti tag coimmunoprecipitation, epithelial cell, uterine cervix, PMID 17855452
PNN interacts with NFKBIL1 (physical association). affinity chromatography technology, epithelial cell, embryonic kidney cell line, PMID 17353931
PNN interacts with NFKBIL1 (physical association). anti tag coimmunoprecipitation, embryonic kidney cell line, PMID 17353931; affinity chromatography technology, PMID 17353931
RFXANK interacts with NFKBIL1 (physical association). anti tag coimmunoprecipitation, embryonic kidney cell line, PMID 17353931; affinity chromatography technology, epithelial cell, embryonic kidney cell line, PMID 17353931
ZRANB2 interacts with NFKBIL1 (physical association). anti tag coimmunoprecipitation, epithelial cell, embryonic kidney cell line, PMID 26186194